inppl1a (ZFIN:ZDB-GENE-030131-3904)
GO-CAM causal activity model. Organism: Danio rerio.

Annotated activities:
- inppl1a acts causally upstream of or within negative regulation of fibroblast growth factor receptor signaling pathway [mutant phenotype: PMID 20616095]
- inppl1a acts causally upstream of or within BMP signaling pathway [mutant phenotype: PMID 20616095]
- inppl1a acts causally upstream of or within negative regulation of neutrophil chemotaxis [genetic interaction: PMID 22946052]